Lysine degradation in Corynebacterium striatum
Subsystem of iCstrKCNa01FB23 (BioModels MODEL2304270005), a genome-scale metabolic model of Corynebacterium striatum. It holds 9 reactions and 10 genes.

1. Lysine oxygenase, EC 1.13.12.2
   L-Lysine + O2 => CO2 + H2O + 5-Aminopentanamide  (cytosol)

2. APENTAMAH, EC 3.5.1.30
   H2O + 5-Aminopentanamide => 5-Aminopentanoate + Ammonia + H+  (cytosol)

3. 5-aminopentanoate:2-oxoglutarate aminotransferase, EC 2.6.1.48
   2-Oxoglutarate + 5-Aminopentanoate <=> L-Glutamate + 5-Oxopentanoate  (cytosol)

4. Glutarate-semialdehyde:NAD+ oxidoreductase, EC 1.2.1.20
   H2O + NAD+ + 5-Oxopentanoate => 2 H+ + NADH + Glutarate  (cytosol)
   Genes: WP_086890505 or WP_086891871 or WP_086892212

5. Glutaryl-CoA synthetase, EC 6.2.1.6
   ATP + CoA + Glutarate => ADP + Phosphate + Glutaryl-CoA  (cytosol)

6. Acetyl-CoA C-acetyltransferase, EC 2.3.1.9
   2 Acetyl-CoA <=> Acetoacetyl-CoA + CoA  (cytosol)
   Genes: WP_086890533 or WP_086890755 or WP_086891914

7. 3-hydroxyacyl-CoA dehydrogenase (acetoacetyl-CoA), EC 1.1.1.35
   Acetoacetyl-CoA + H+ + NADH <=> (S)-3-Hydroxybutanoyl-CoA + NAD+  (cytosol)
   Genes: WP_049146698

8. 3-hydroxyacyl-CoA dehydratase (3-hydroxybutanoyl-CoA), EC 4.2.1.55
   (S)-3-Hydroxybutanoyl-CoA <=> Crotonoyl-CoA + H2O  (cytosol)
   Genes: WP_049146700 or WP_049146705 or WP_086890687

9. 3-ketoacyl-CoA thiolase, EC 2.3.1.9
   Acetoacetyl-CoA + CoA => 2 Acetyl-CoA  (cytosol)
   Genes: WP_086890755